MetaCyc pathway: UDP-α-D-galactofuranose biosynthesis

5 reactions in ModelSEED biochemistry, ordered through shared intermediates.

1. rxn00214 | UDP-glucose 4-epimerase | UDP-glucose <=> UDP-galactose | EC 5.1.3.2; dG'0 -0.7 +/- 0.0 kcal/mol (openTECR)
2. rxn00358 | UDP-D-galactopyranose furanomutase | UDP-galactose <=> UDP-D-galacto-1,4-furanose | EC 5.4.99.9; dG'0 2.8 +/- 0.5 kcal/mol (eQuilibrator)
3. rxn40946 | unnamed reaction | UDP-D-galactopyranose <=> UDP-D-galacto-1,4-furanose | EC 5.4.99.9; dG'0 2.2 +/- 0.2 kcal/mol (eQuilibrator)
4. rxn27412 | UDP-glucose epimerase | UDP-GLUCOSE <=> UDP-galactose | EC 5.1.3.2; dG'0 -0.7 +/- 0.0 kcal/mol (openTECR)
5. rxn45945 | unnamed reaction | UDP-glucose <=> UDP-D-galactopyranose | EC 5.1.3.2; dG'0 -0.7 +/- 0.0 kcal/mol (openTECR)

Classes: UDP-sugar Biosynthesis; Cell Wall Biosynthesis; Sugar Nucleotide Biosynthesis; Sugar Biosynthesis; Cell Structure Biosynthesis; Carbohydrate Biosynthesis

Contained in: superpathway of UDP-glucose-derived O-antigen building blocks biosynthesis; mycolyl-arabinogalactan-peptidoglycan complex biosynthesis; superpathway of mycolyl-arabinogalactan-peptidoglycan complex biosynthesis

Contains: UDP-α-D-galactose biosynthesis